Relations of Homo sapiens MIR6769B in Comparative Toxicogenomics Database, through Pathway Commons

MIR6769B is affected by toluene [PMID 28245982].